MNXR183771: reaction in the MetaNetX namespace

Reaction: hydrogen sulfide (MNXM1366460) + H(+) (MNXM1) + 2 an electron-transfer quinone (MNXM2824) + DsrC-L-Cysteine (MNXM744338) = 2 an electron-transfer quinol (MNXM162252) + DsrC-trisulfides (MNXM744187)
Mass and charge balanced.
EC numbers: 1.8.5.M1

The same reaction in each source database:
- ModelSEED rxn40961: H+ + H2S + 2 ETR-Quinones + DsrC-L-Cysteine = 2 ETR-Quinols + DsrC-trisulfides
